# NLRP1
Class: catalytic receptor
Family: NOD-like receptor family
Genes: human NLRP1; mouse Nlrp1a; rat Nlrp1a

Ligands:
muramyl dipeptide (agonist, non-selective; human)